MNXR171710: reaction in the MetaNetX namespace

Reaction: UDP + campesteryl 3-beta-D-glucoside + H(+) = UDP-alpha-D-glucose + campesterol
Mass and charge balanced.
Compounds:
- UDP (MNXM1102128; chebi:58223), C9H11N2O12P2, charge -3, SMILES O=C1C=CN([C@@H]2O[C@H](COP(=O)([O-])OP(=O)([O-])[O-])[C@@H](O)[C@H]2O)C(=O)N1
- campesteryl 3-beta-D-glucoside (MNXM153119; chebi:145072), C34H58O6, charge 0, SMILES CC(C)[C@H](C)CC[C@@H](C)[C@H]1CC[C@H]2[C@@H]3CC=C4C[C@@H](O[C@@H]5O[C@H](CO)[C@@H](O)[C@H](O)[C@H]5O)CC[C@]4(C)[C@H]3CC[C@]12C
- H(+) (MNXM1; mnx:PROTON), H, charge 1, SMILES [H+]
- UDP-alpha-D-glucose (MNXM1364019; chebi:58885), C15H22N2O17P2, charge -2, SMILES O=C1C=CN([C@@H]2O[C@H](COP(=O)([O-])OP(=O)([O-])O[C@H]3O[C@H](CO)[C@@H](O)[C@H](O)[C@H]3O)[C@@H](O)[C@H]2O)C(=O)N1
- campesterol (MNXM731577; chebi:28623), C28H48O, charge 0, SMILES CC(C)[C@H](C)CC[C@@H](C)[C@H]1CC[C@H]2[C@@H]3CC=C4C[C@@H](O)CC[C@]4(C)[C@H]3CC[C@]12C

The same reaction in each source database:
- Rhea 61852: campesterol + UDP-alpha-D-glucose = campesteryl 3-beta-D-glucoside + UDP + H(+)
